hemostasis related
Organism: Homo sapiens
Source: Matrisome, functional category of intercellular communication
Parent category: ecm

Members (6):
1. , FGA, FGB, FGG, VTN, VWF